Organism: Escherichia coli O6:H1 (strain CFT073 / ATCC 700928 / UPEC)

Sub-pathway: phosphatidate from CDP-diacylglycerol
Step 1 of 1: CDP-diacylglycerol pyrophosphatase, gene cdh (c4870), UniProt Q8FBC8, EC 3.6.1.26
  a CDP-1,2-diacyl-sn-glycerol + H2O = a 1,2-diacyl-sn-glycero-3-phosphate + CMP + 2 H(+) [RHEA:15221]
  Location: Cell inner membrane; Single-pass membrane protein
  Evidence for the pathway: by sequence model

Pathway: CDP-diacylglycerol degradation (phospholipid metabolism) in Escherichia coli O6:H1 (strain CFT073 / ATCC 700928 / UPEC).
